Relations of Homo sapiens MIR933 in Comparative Toxicogenomics Database, through Pathway Commons

MIR933 is affected by Silver [PMID 26551752]; chromium(6+) [PMID 35101437]; potassium bromate [PMID 30559759]; sodium arsenite [PMID 34032870].